SC5D (Homo sapiens): relations recorded in Comparative Toxicogenomics Database
Gene-to-gene relations here were derived automatically, often by joining two papers through a shared chemical. They need not mean that one gene acts on the other.

SC5D has its expression controlled by NOG [PMID 27188386].
SC5D is affected by 17beta-hydroxy-5alpha-androstan-3-one [PMID 29458080, 29581250]; 8-Br-cAMP [PMID 22079614]; Archazolid B [PMID 25218289]; Lactic Acid [PMID 30851411]; N(alpha)-methyl-L-tryptophan [PMID 31054353]; O-methyleugenol [PMID 32234424]; Resveratrol [PMID 26667767]; Rosiglitazone [PMID 25572481]; Yessotoxin [PMID 30679557]; aflatoxin B1 [PMID 19770486, 20106945, 22100608, 27153756]; all-trans-retinoic acid [PMID 20488242, 33167477]; aristolochic acid A [PMID 33212167]; benzene [PMID 19162166]; benzo[a]pyrene [PMID 19770486, 21632981, 32234424]; benzo[a]pyrene diol epoxide I [PMID 19150397, 20382639]; bisphenol A [PMID 21932408, 25270620, 36232920]; butan-1-ol [PMID 29432896]; butanal [PMID 26079696]; carbamazepine [PMID 25979313]; chlorpromazine [PMID 17052361]; chrysin [PMID 20816778]; cisplatin [PMID 27594783]; clozapine [PMID 17052361]; cobalt dichloride [PMID 19376846]; copper(II) sulfate [PMID 12860252, 18579281, 19549813].
SC5D is affected by cyclosporin A [PMID 20106945, 25562108]; dicrotophos [PMID 28302478]; dinophysistoxin 1 [PMID 28939011]; dorsomorphin [PMID 27188386]; entinostat [PMID 26272509, 27188386]; epoxiconazole [PMID 34182286]; erastin [PMID 35234341]; fluoxetine [PMID 37386098]; genistein [PMID 20816778]; haloperidol [PMID 17052361]; hydrogen peroxide [PMID 18032389, 20044591]; isobutanol [PMID 29432896]; isoquercitrin [PMID 18032389]; isotretinoin [PMID 20436886]; lipopolysaccharide [PMID 26667767]; menadione [PMID 20044591]; methylarsonous acid [PMID 23487506]; nickel dichloride [PMID 17312168]; nickel sulfate [PMID 22714537]; obeticholic acid [PMID 27939613]; ochratoxin A [PMID 19287073]; okadaic acid [PMID 28939011]; olanzapine [PMID 17052361]; ozone [PMID 35430440]; paracetamol [PMID 26690555].
SC5D is affected by pentanal [PMID 26079696]; perfluorononanoic acid [PMID 32588087]; perfluorooctane-1-sulfonic acid [PMID 27153767, 32588087, 36864359]; phenylmercury acetate [PMID 26272509, 27188386]; phenytoin [PMID 14741686]; progesterone [PMID 18070364, 23012394]; sunitinib [PMID 31533062]; testosterone [PMID 33359661]; thapsigargin [PMID 29453283]; torkinib [PMID 30679557]; trichostatin A [PMID 24935251]; valproic acid [PMID 23179753, 24383497, 24935251, 26272509, 27188386]; ziprasidone [PMID 17052361]; zoledronic acid [PMID 24714768].